An enzyme

Reaction
- glycoprotein N-acetyl-D-glucosaminyl-phospho-D-mannose + H2O = N-acetyl-D-glucosamine + glycoprotein phospho-D-mannose

Reactions in KEGG
- Glycoprotein N-acetyl-D-glucosaminyl-phospho-D-mannose + H2O <=> N-Acetyl-D-glucosamine + Glycoprotein phospho-D-mannose (R04373)

Substrates
- glycoprotein N-acetyl-D-glucosaminyl-phospho-D-mannose; H2O

Products
- N-acetyl-D-glucosamine; glycoprotein phospho-D-mannose

This enzyme is N-acetylglucosamine-1-phosphodiester alpha-N-acetylglucosaminidase.
EC 3.1.4.45
Class: Hydrolases > Acting on ester bonds > Phosphoric-diester hydrolases
Systematic name: glycoprotein-N-acetyl-D-glucosaminyl-phospho-D-mannose N-acetyl-D-glucosaminylphosphohydrolase
Also called: alpha-N-acetylglucosaminyl phosphodiesterase; lysosomal alpha-N-acetylglucosaminidase; phosphodiester glycosidase; alpha-N-acetyl-D-glucosamine-1-phosphodiester N-acetylglucosaminidase; 2-acetamido-2-deoxy-alpha-D-glucose 1-phosphodiester acetamidodeoxyglucohydrolase

Comment
- Acts on a variety of compounds in which N-acetyl-D-glucosamine is alpha-linked to a phosphate group, including the biosynthetic intermediates of the high mannose oligosaccharide components of some lysosomal enzymes and the products of EC 2.7.8.17 UDP-N-acetylglucosamine---lysosomal-enzyme N-acetylglucosaminephosphotransferase.

Orthologs
- N-acetylglucosamine-1-phosphodiester alpha-N-acetylglucosaminidase (NAGPA, K01125): human NAGPA

History
- EC 3.1.4.45 created 1984

References
- Van den Tweel WJJ et al. The involvement of an enantioselective transaminase in the metabolism of D-3- and D-4-hydroxyphenylglycine in Pseudomonas putida. Appl Microbiol Biotechnol 29:224-230 (1988)
- van der Drift C et al. S-ureidoglycolate dehydrogenase: purification and properties. Arch Biochem Biophys 145:465-9 (1971) PMID:4399430
- Van der Drift L et al. Allantoin racemase: a new enzyme from Pseudomonas species. Biochim Biophys Acta 391:240-8 (1975) PMID:237557
- Waheed A et al. Processing of the phosphorylated recognition marker in lysosomal enzymes. Characterization and partial purification of a microsomal alpha-N-acetylglucosaminyl phosphodiesterase. J Biol Chem 256:5717-21 (1981) PMID:6263889
